AMP biosynthesis via salvage pathway in Haemophilus influenzae (strain 86-028NP)

Class: Purine metabolism

Sub-pathway: AMP from ADP
Step 1 of 1: Adenylate kinase, gene adk (NTHI0468), UniProt Q4QNJ1, EC 2.7.4.3
  AMP + ATP = 2 ADP [RHEA:12973]
  Location: Cytoplasm
  Evidence for the pathway: by sequence model

Sub-pathway: AMP from adenine
Step 1 of 1: Adenine phosphoribosyltransferase, gene apt (NTHI1938), UniProt Q4QJV7, EC 2.4.2.7
  AMP + diphosphate = 5-phospho-alpha-D-ribose 1-diphosphate + adenine [RHEA:16609]
  Location: Cytoplasm
  Function: Catalyzes a salvage reaction resulting in the formation of AMP, that is energically less costly than de novo synthesis.
  Evidence for the pathway: by sequence model
